Transferrin[Fe(III)]2
KEGG compound C03179

Reactions
- Transferrin[Fe(II)]2 + NAD+ + H+ <=> Transferrin[Fe(III)]2 + NADH (R04123, EC 1.16.1.2)
- Transferrin[Fe(III)]2 <=> Apotransferrin + 2 Fe3+ (R04155)

Pathways
- Porphyrin metabolism (map00860)

Cross-references
- PubChem: 6061
